Regulator: ANKRD26
Type: protein
Organism: Homo sapiens
Identifier: Q9UPS8
Protein name: Ankyrin repeat domain-containing protein 26

Targets:
ANKRD26 down-regulates Adipogenesis (phenotype) (indirect). PMID 21669876
ANKRD26 up-regulates the activity of PIDD1 by relocalization. PMID 33350486